Organism: Homo sapiens
Source: DisGeNet, disease

Members (5):
CYBB, FGF2, GPR17, PLAT, SIRT1

Category: Venous Infarction, Brain